p38 MAPK signaling
Organism: Homo sapiens. WikiPathways WP400.
Classified as: p38 MAPK signaling pathway

p38 MAPKs are members of the MAPK family that are activated by a variety of environmental stresses and inflammatory cytokines. Stress signals are delivered to this cascade by members of small GTPases of the Rho family (Rac, Rho, Cdc42). As with other MAPK cascades, the membrane-proximal component is a MAPKKK, typically a MEKK or a mixed lineage kinase (MLK). The MAPKKK phosphorylates and activated MKK3/5, the p38 MAPK kinase. MKK3/6 can also be activated directly by ASK1, which is stimulated by apoptotic stimuli. P38 MAK is involved in regulation of Hsp27 and MAPKAP-2 and several transcription factors including ATF2, STAT1, THE Max/Myc complex, MEF-2, ELK-1 and indirectly CREB via activation of MSK1.

Proteins on this pathway have targeted assays available via the CPTAC Assay Portal.

Steps of the pathway (the order is not curated; it follows the arrows of the diagram):
1. TGFB2 -- TGFBR1
2. TGFBR1 leads to MAP3K7
3. MAP3K7 leads to MAP2K6
4. MAP2K6 leads to MAPK14
5. MAPK14 leads to PLA2G4A
6. MAPK14 leads to MKNK1
7. MAPK14 leads to MAPKAPK5
8. MAPK14 leads to MAPK14 (Translocate)
9. MKNK1 leads to Translation
10. MAPKAPK5 leads to HSPB1
11. MAPK14 leads to MAPKAPK2
12. MAPK14 leads to RPS6KA5
13. MAPK14 leads to ELK1
14. MAPK14 leads to MEF2D
15. MAPK14 leads to (MAX, MYC)
16. MAPK14 leads to STAT1
17. MAPK14 leads to ATF2
18. MAPK14 leads to DDIT3
19. MAPKAPK2 leads to MAPKAPK2 (Translocate)
20. MAPKAPK2 leads to CREB1
21. MAPKAPK2 leads to HSPB1
22. RPS6KA5 leads to CREB1
23. RPS6KA5 leads to HMGN1
24. Stress: Osmotic shock g-radiation, Anisomycin leads to CDC42
25. Stress: Osmotic shock g-radiation, Anisomycin leads to RAC1
26. CDC42 leads to MAP3K9
27. MAP3K9 leads to MAP2K4
28. MAP3K9 leads to MAP2K6
29. MAP2K4 leads to MAPK14
30. RAC1 leads to MAP3K9
31. RAC1 leads to MAP3K1
32. MAP3K1 leads to MAP2K4
33. (TRAF2, RIPK1, DAXX, TRADD) -- FASL, Inflammatory Cytokines, UV, etc.
34. (TRAF2, RIPK1, DAXX, TRADD) leads to MAP3K5
35. MAP3K5 leads to [Apoptosis]
36. MAP3K5 leads to MAP2K6
37. (GRB2, SHC1, RASGRF1) -- HRAS
38. HRAS leads to RAC1
39. RASGRF1 -- Growth Factors, UV Trophic Factors, etc.
40. Transcription factors -> DNA transcription (transcription/translation)
41. DNA transcription leads to Cytokines Production, Apoptosis, etc.

Gene products (34): MAPKAPK2, GRB2, TRAF2, MAPKAPK5, HSPB1, SHC1, MAP2K6, MAP3K9, RAC1, TGFBR1, MEF2D, ATF2, STAT1, CREB1, MAP3K5, MKNK1, MAP3K7, RIPK1, RPS6KA5, MAPK14, ELK1, MAX, HRAS, CDC42, HMGN1, PLA2G4A, MAP2K4, DDIT3, RASGRF1, TGFB2, DAXX, MAP3K1, MYC, TRADD

Linked pathways: Apoptosis
Notes on components:
- RIPK1: receptor (TNFRSF)-interacting serine-threonine kinase 1
- RASGRF1: PDZ domain containing guanine nucleotide exchange
References:
- Herlaar E et al. (1999) p38 MAPK signalling cascades in inflammatory disease. Mol Med Today. PMID 10498912
- Wysk M et al. (1999) Requirement of mitogen-activated protein kinase kinase 3 (MKK3) for tumor necrosis factor-induced cytokine expression. Proc Natl Acad Sci U S A. PMID 10097111
- Lewis TS et al. (2000) Identification of novel MAP kinase pathway signaling targets by functional proteomics and mass spectrometry. Mol Cell. PMID 11163208
- Roberson MS et al. (1999) Activation of the p38 mitogen-activated protein kinase pathway by gonadotropin-releasing hormone. Endocrinology. PMID 10067858
- Kyriakis JM (1999) Making the connection: coupling of stress-activated ERK/MAPK (extracellular-signal-regulated kinase/mitogen-activated protein kinase) core signalling modules to extracellular stimuli and biological responses. Biochem Soc Symp. PMID 10207619
- Li S et al. (1999) Cell-type-specific activation of p38 protein kinase cascades by the novel tumor promoter palytoxin. Toxicol Appl Pharmacol. PMID 10527909
- Tibbles LA et al. (1999) The stress-activated protein kinase pathways. Cell Mol Life Sci. PMID 10487205
- Ichijo H (1999) From receptors to stress-activated MAP kinases. Oncogene. PMID 10557099